A lipid-related gene of Mus musculus (LIPID MAPS Proteome Database).

EC Number: 2.3.1.16
Catalytic Activity: Acyl-CoA + acetyl-CoA = CoA + 3-oxoacyl-CoA.
Pathway: Lipid metabolism; fatty acid metabolism.
Similarity: Belongs to the thiolase family. {ECO:0000305}.
Subcellular Location: Peroxisome {ECO:0000250}.
Subunit: Homodimer. {ECO:0000250}.
Tissue Specificity: Mainly expressed in liver and intestine. {ECO:0000269 PubMed:15043762}.
KEGG pathways: Peroxisome; PPAR signaling pathway
GO function: acetyl-CoA C-acetyltransferase activity (TAS)
GO process: fatty acid metabolic process (TAS)
GO component: mitochondrion (IDA); peroxisome (IDA)
Domains: Thiolase; Thiolase, C-terminal; Thiolase, N-terminal; Thiolase, active site; Thiolase, acyl-enzyme intermediate active site; Thiolase, conserved site; Thiolase-like; Thiolase-like, subgroup

Together, these records describe Acaa1a, acetyl-Coenzyme A acyltransferase 1A (Mus musculus).